nitroalkane:oxygen oxidoreductase
KEGG reaction R10388

[Equation]
Nitroalkane + H2O + Oxygen <=> Aldehyde + Nitrite + Hydrogen peroxide

[Compounds]
- H2O (C00001, H2O)
- Oxygen (C00007, O2)
- Hydrogen peroxide (C00027, H2O2)
- Aldehyde (C00071, CHOR)
- Nitrite (C00088, HNO2)
- Nitroalkane (C06058, NO2R)

[Substrate-product pairs]
- Oxygen / Hydrogen peroxide (RC02755)
- Nitrite / Nitroalkane (RC03154)

[Pathways]
- Nitrogen metabolism (map00910)
- Metabolic pathways (map01100)

[Enzymes]
- nitroalkane oxidase (EC 1.7.3.1)

[Orthologs]
- nitroalkane oxidase (NAO, K19823)

[Comment]
- general reaction

[Cross-references]
- RHEA: 20979
